4-octylphenol
Tigriopus japonicus, Comparative Toxicogenomics Database, MeSH C080417

4-octylphenol results in increased expression of mRNA:
- TP53 (PMID 20060579)
